Reaction: Ibuprofen-S (MNXM1093222) + UDP-alpha-D-glucuronate (MNXM1104890) = UDP (MNXM1102128) + Ibuprofen acyl glucuronide (MNXM744753)
Not balanced or not checked.

The same reaction in each source database:
- BiGG: UDP C9H11N2O12P2 + Ibuprofen acyl glucuronide = UDP-D-glucuronate + Ibuprofen-S

Names: Glucuronidation of ibuprofen in hepatocytes

Source identifiers: BiGG IBUPGT_HEP
MetaNetX MNXR158953
